MIBiG BGC0001471: saalfelduracin

Organism: Amycolatopsis saalfeldensis (NCBI taxon 394193)
Biosynthetic class: ribosomal, RiPP (RiPP type Thiopeptide)
Locus: NZ_FOEF01000002.1, positions 708690-737346. Evidence linking the locus to the compound: Heterologous expression
Annotation: completeness unknown, quality questionable.

Compounds
saalfelduracin: C69H76N18O18S6, 1636.3909 Da; SMILES C[C@H]([C@H](NC1=S)C2=NC([C@](N3)([H])[C@](C4=NC(C(N[C@@](C(N/C(C5=N[C@](C(N[C@](C(C)(O)[C@@H](C)O)([H])C6=NC1=CS6)=O)([H])CS5)=C\C)=O)([H])[C@@H](C)O)=O)=CS4)(NC(C(NC(C(NC(C(NC([C@@](C)([H])N[C@@H]7C=CC8=C(N=C9C=C8[C@@H](O)C)[C@H]7O)=O)=C)=O)=C)=O)=C)=O)CCC3C%10=NC(C(NC(C(NC(C(O)=O)=C)=O)=C)=O)=CS%10)=CS2)OC9=O; bioactivity: antibacterial; structure evidence: NMR; Mass spectrometry

As we are waiting on publication, we do not have a DOI/PMID for article associated with this cluster (Step 2). A related publication from our lab has been used to allow for MIBiG submission while this publication is finishing the review process.

Genes, in cluster order
BMY97_RS07420 (WP_091614342.1; 336 aa, - strand): aminotransferase class I/II-fold pyridoxal phosphate-dependent enzyme. predicted role: biosynthetic, additional; domain order Aminotran_1_2
BMY97_RS07425 (WP_177231217.1; 142 aa, - strand): ester cyclase. predicted role: biosynthetic; domains PF07366
BMY97_RS07430 (WP_177231218.1; 412 aa, - strand): acyl-CoA dehydrogenase family protein. predicted role: biosynthetic, additional; domains Acyl-CoA_dh_N, Acyl-CoA_dh_1; EC 1.-.-.-
BMY97_RS07435 (WP_177231219.1; 278 aa, - strand): SAM-dependent methyltransferase. EC 2.1.1.-
BMY97_RS07440 (WP_091614353.1; 187 aa, - strand): DUF2867 domain-containing protein
BMY97_RS07445 (WP_177231220.1; 347 aa, - strand): alpha/beta hydrolase. predicted role: biosynthetic, additional; domains Abhydrolase_6
BMY97_RS07450 (WP_091614358.1; 61 aa, + strand): thiocillin/thiostrepton family thiazolyl peptide. predicted role: biosynthetic; domains thiostrepton
BMY97_RS07455 (WP_143086144.1; 263 aa, + strand): alpha/beta fold hydrolase. predicted role: biosynthetic, additional; domains Abhydrolase_6
BMY97_RS07460 (WP_091614364.1; 884 aa, + strand): lantibiotic dehydratase. predicted role: biosynthetic; domains Lant_dehydr_N
BMY97_RS07465 (WP_091614367.1; 333 aa, + strand): lantibiotic dehydratase C-terminal domain-containing protein. predicted role: biosynthetic; domains Lant_dehydr_C
BMY97_RS07470 (WP_177231221.1; 367 aa, + strand): lantibiotic dehydratase C-terminal domain-containing protein. predicted role: biosynthetic; domains Lant_dehydr_C
BMY97_RS07475 (WP_091614372.1; 539 aa, + strand): hypothetical protein
BMY97_RS07480 (WP_091614375.1; 548 aa, + strand): hypothetical protein. predicted role: biosynthetic, additional; domains Thiopeptide_F_RRE
BMY97_RS07485 (WP_177231222.1; 642 aa, + strand): TOMM precursor leader peptide-binding protein. predicted role: biosynthetic; domains YcaO, TIGR03604
BMY97_RS07490 (WP_143086145.1; 442 aa, + strand): cytochrome P450. predicted role: biosynthetic, additional
BMY97_RS07495 (WP_091614382.1; 431 aa, + strand): class I adenylate-forming enzyme family protein. predicted role: biosynthetic, additional; domain order AMP-binding
BMY97_RS07500 (WP_091614385.1; 393 aa, + strand): cytochrome P450. predicted role: biosynthetic, additional
BMY97_RS46895 (WP_091614387.1; 826 aa, + strand): lantibiotic dehydratase. predicted role: biosynthetic, additional
BMY97_RS46900 (WP_177231223.1; 175 aa, + strand): pyridoxamine 5'-phosphate oxidase family protein
BMY97_RS07515 (WP_091614389.1; 396 aa, + strand): YcaO-like family protein. predicted role: biosynthetic; domains YcaO
BMY97_RS07520 (WP_091614392.1; 454 aa, + strand): TfuA-like protein. predicted role: biosynthetic; domains TfuA
tsrT (BMY97_RS07525, WP_091614395.1; 573 aa, + strand): tryptophan 2-C-methyltransferase. predicted role: other; EC 2.1.1.106
BMY97_RS07530 (WP_091614398.1; 267 aa, + strand): SDR family NAD(P)-dependent oxidoreductase. predicted role: biosynthetic, additional; domain order PKS_KR

References: PMID 29983054, PMID 29507203